Pathway: glycerophospholipid metabolism
Organism: Pseudomonas aeruginosa (strain LESB58)

Class: Membrane lipid metabolism

Member: Glycerol-3-phosphate dehydrogenase [NAD(P)+], gene gpsA (PLES_37131), UniProt B7UVA7, EC 1.1.1.94
  dihydroxyacetone phosphate + NADH + H(+) => sn-glycerol 3-phosphate + NAD(+) [RHEA:11092]
  dihydroxyacetone phosphate + NADPH + H(+) => sn-glycerol 3-phosphate + NADP(+) [RHEA:11096]
  Location: Cytoplasm
  Function: Catalyzes the reduction of the glycolytic intermediate dihydroxyacetone phosphate (DHAP) to sn-glycerol 3-phosphate (G3P), the key precursor for phospholipid synthesis.
  Evidence for the pathway: by sequence model
